Ligand: Ctla4
Organism: Mus musculus
Protein name: Cytotoxic T-lymphocyte protein 4

Receptors in cell-cell communication lists:
Cd80 (T-lymphocyte activation antigen CD80): listed by CellTalkDB, ConnectomeDB2025; most lists have ligand and receptor the other way round; inferred from the human pair; PMID 11052947, 8609386, 17953528
Cd86 (T-lymphocyte activation antigen CD86): listed by ConnectomeDB2025; most lists have ligand and receptor the other way round; inferred from the human pair; PMID 35999394